Published model iCR744: Polyprenyl Metabolism
Organism: an organism that the file does not name
1 reaction and 1 gene.
The model file names no subsystems; reactions are grouped by the subsystem or pathway that their identifiers have in BiGG, VMH, KEGG or MetaCyc, so a group may be only a fragment of its pathway.

reaction | equation | compartment | EC | gene rule | PMID
MECDPDH: 2C-methyl-D-erythritol 2,4 cyclodiphosphate dehydratase | 2mecdp + nadh → h2mb4p + h2o + nad | cytoplasm | - | Rfer_2307 | -